sonic hedgehog receptor ptc1 regulates cell cycle

Organism: Homo sapiens
Source: BioCarta (as imported by the Pathway Interaction Database) ptc1pathway

Outcomes:
- re-entry into mitotic cell cycle: positive regulators: CDC2/cyclin B {active}
- cell cycle arrest: positive regulators: CDC2/Cyclin B/PTC1
- cell cycle arrest: positive regulators: G2 phase of mitotic cell cycle

Steps (the source gives no order; links and order are inferred where one step's product is used by another):

(1) Gene expression
Product: Cyclin B (CCNB1)
Positive regulators: the process S phase of mitotic cell cycle
Followed by: step 2

(2) Complex assembly
Inputs: CDK1 + Cyclin B (CCNB1)
Outputs: CDC2/cyclin B
Positive regulators: the process S phase of mitotic cell cycle
Where:
  CDC2/cyclin B = complex of CDK1, Cyclin B (CCNB1)
Followed by: step 3

(3)
Inputs: CDC2/cyclin B
Outputs: CDC2/cyclin B {active} [cytoplasm]
Enzyme or catalyst: CAK | CDC25 (RASGRF1)
Positive regulators: the process G2 phase of mitotic cell cycle
Where:
  CDC2/cyclin B {active} = complex of CDK1, Cyclin B (CCNB1)
  CAK = complex of MAT1 (MNAT1), Cyclin H (CCNH), CDK7
Followed by: step 4, step 6

(4) Transport
Inputs: CDC2/cyclin B {active} [cytoplasm]
Outputs: CDC2/cyclin B {active} [nucleus]
Positive regulators: the process G2 phase of mitotic cell cycle
Followed by: step 5

(5) Transport
Inputs: CDC2/cyclin B {active} [nucleus]
Outputs: CDC2/cyclin B {active} [cytoplasm]
Enzyme or catalyst: CRM1 (XPO1) [nucleus]
Positive regulators: the process G2 phase of mitotic cell cycle
Followed by: step 4, step 6

(6) Complex assembly
Inputs: PTC1 (PTCH1) + CDC2/cyclin B {active} [cytoplasm]
Outputs: CDC2/Cyclin B/PTC1
Positive regulators: the process G2 phase of mitotic cell cycle
Where:
  CDC2/Cyclin B/PTC1 = complex of CDK1, Cyclin B (CCNB1), PTC1 (PTCH1)
Followed by: step 7, cell cycle arrest

(7) Complex assembly
Inputs: SHH [extracellular region] + CDC2/Cyclin B/PTC1
Outputs: CDC2/cyclin B {active} [cytoplasm] + SHH/PTC1
Positive regulators: the process M phase of mitotic cell cycle
Where:
  SHH/PTC1 = complex of SHH, PTC1 (PTCH1)
Followed by: step 8

(8) Transport
Inputs: CDC2/cyclin B {active} [cytoplasm]
Outputs: CDC2/cyclin B {active} [nucleus]
Positive regulators: the process M phase of mitotic cell cycle
Followed by: re-entry into mitotic cell cycle

Participating genes (9): CCNB1, CCNH, CDK1, CDK7, MNAT1, PTCH1, RASGRF1, SHH, XPO1